A KEGG ortholog group

Pathways
  Polycomb repressive complex (map03083)

Functional classification
  KEGG Orthology (KO) > Brite Hierarchies > Protein families: genetic information processing > Transcription factors
  KEGG Orthology (KO) > Brite Hierarchies > Protein families: genetic information processing > Chromosome and associated proteins
  Transcription factors > Eukaryotic type > Zinc finger > Other zinc fingers
  Chromosome and associated proteins > Eukaryotic type > Histone modification proteins > Polycomb repressive complex (PRC) and associated proteins > PRC2.1

Name of this ortholog: PHD finger protein 19
KEGG ortholog K11486
Symbol: PHF19, PCL3

Genes in model organisms
  Homo sapiens (human): PHF19
  Mus musculus (house mouse): Phf19
  Rattus norvegicus (rat): Phf19
  Danio rerio (zebrafish): phf19

References
  Wang S et al. A novel human homologue of Drosophila polycomblike gene is up-regulated in multiple cancers. Gene 343:69-78 (2004) doi:10.1016/j.gene.2004.09.006
  Rajasekhar VK and Begemann M. Concise review: roles of polycomb group proteins in development and disease: a stem cell perspective. Stem Cells 25:2498-510 (2007) doi:10.1634/stemcells.2006-0608
